Organism: Homo sapiens

Complexes listed under this subunit:
1. [this subunit] x2 [PDB; PDB:4wau, PDB:4p0t]

Subunit: CENPM